Pathway figure: Phagocytosis mediated by receptors
Paper: The Pathophysiological Role of Microglia in Dynamic Surveillance, Phagocytosis and Structural Remodeling of the Developing CNS. Cataldo Arcuri, et al. Front Mol Neurosci. 2017;10:191. PMC5474494, F2
Automatic matches of the figure's words to Homo sapiens gene names (unchecked): PIR, TREM2, IRAK4, SYK, CDC42
Automatic matches of the figure's words to Mus musculus gene names (unchecked): Pir, Trem2, Irak4, Syk, Cdc42

Caption: Phagocytosis mediated by receptors. Microglial phagocytosis needs principally two type receptors: TREM2 and TLRs. TREM2 recognizes apoptotic cell debris and, through the binding to DAP12, induces F-actin reorganization and ERK phosphorylation, resulting in apoptotic neuron clearance. TLRs recognize structurally conserved molecules of microbes, DAMPs and α-synuclein. The activation of TLRs results in the induction of the MyD88-dependent pathway that, through IRAK-4 and p38 phosphorylation, induces the upregulation of scavenger receptors. TLRs also contribute to phagocytosis through a MyD88-independent actin-Cdc42/Rac pathway. However, P2Y6 receptor also contributes to UDP-evoked microglial phagocytosis through the activation of phospholipase C (PLC) that in turn triggers InsP3 synthesis-dependent Ca2+ release from InsP3-receptor-sensitive stores. In addition, P2Y6-receptor-dependent signaling promotes actin cytoskeleton polarization facilitating the engulfment of cell debris.
